SEC31A: pathway-derived functional interactions
Reactome functional interaction network. Organism: Homo sapiens.

- SEC31A acts on [catalysis, same complex, shared input] B2M, HLA-A, HLA-B, HLA-C, HLA-E, HLA-F, HLA-G, HLA-H.
- SEC31A acts on and is acted on by [catalysis, same complex, shared input] SAR1B, SEC13, SEC23A, SEC24A, SEC24B, SEC24C, SEC24D.
- SEC31A is acted on by [catalysis] CSNK1D.
- SEC31A is functionally linked, without direction, to [same complex, same reaction] TRAPPC2B.
- SEC31A is functionally linked, without direction, to [same complex, shared input] AREG, CD59, CD74, CNIH1, CNIH2, CNIH3, COL7A1, CTSC, CTSZ, F5, F8, FOLR1, GOLGA2, GORASP1, GOSR2, GRIA1, HLA-DPA1, HLA-DPB1, HLA-DQA1, HLA-DQA2, HLA-DQB1, HLA-DQB2, HLA-DRA, HLA-DRB1, HLA-DRB3, HLA-DRB4, HLA-DRB5, LMAN1, MCFD2, RAB1A, SEC16A, SEC16B, SEC22B, SERPINA1, STX5, TFG, TGFA, TMED10, TMED2, TRAPPC1, TRAPPC10, TRAPPC2L, TRAPPC3, TRAPPC4, TRAPPC5, TRAPPC6A, TRAPPC6B, TRAPPC9, USO1.
- SEC31A is functionally linked, without direction, to [same complex] SEC23IP.